Compound: Bisabolol oxide A
KEGG compound C16773

[Properties]
- Formula: C15H26O2
- Exact mass: 238.1933
- Mol weight: 238.37

[Cross-references]
- CAS: 22567-36-8
- PubChem: 96023297
- KNApSAcK: C00011651
- NIKKAJI: J16.290F
